LPS lipid A biosynthesis in Pseudomonas syringae pv. tomato (strain ATCC BAA-871 / DC3000)

Class: Bacterial outer membrane biogenesis

Member: Bifunctional protein GlmU, gene glmU (PSPTO_5597), UniProt Q87TT6, EC 2.7.7.23, 2.3.1.157
  alpha-D-glucosamine 1-phosphate + acetyl-CoA = N-acetyl-alpha-D-glucosamine 1-phosphate + CoA + H(+) [RHEA:13725]
  N-acetyl-alpha-D-glucosamine 1-phosphate + UTP + H(+) = UDP-N-acetyl-alpha-D-glucosamine + diphosphate [RHEA:13509]
  Cofactors: Mg(2+)
  Location: Cytoplasm
  Function: Catalyzes the last two sequential reactions in the de novo biosynthetic pathway for UDP-N-acetylglucosamine (UDP-GlcNAc). The C-terminal domain catalyzes the transfer of acetyl group from acetyl coenzyme A to glucosamine-1-phosphate (GlcN-1-P) to produce N-acetylglucosamine-1-phosphate (GlcNAc-1-P), which is converted into UDP-GlcNAc by the transfer of uridine 5-monophosphate (from uridine 5-triphosphate), a reaction catalyzed by the N-terminal domain.
  Evidence for the pathway: by sequence model
Member: Lipid-A-disaccharide synthase, gene lpxB (PSPTO_1547), UniProt Q886N0, EC 2.4.1.182
  a lipid X + a UDP-2-N,3-O-bis[(3R)-3-hydroxyacyl]-alpha-D-glucosamine = a lipid A disaccharide + UDP + H(+) [RHEA:67828]
  Function: Condensation of UDP-2,3-diacylglucosamine and 2,3-diacylglucosamine-1-phosphate to form lipid A disaccharide, a precursor of lipid A, a phosphorylated glycolipid that anchors the lipopolysaccharide to the outer membrane of the cell.
  Evidence for the pathway: by sequence model
Member: UDP-3-O-acylglucosamine N-acyltransferase, gene lpxD (PSPTO_1544), UniProt Q886N3, EC 2.3.1.191
  a UDP-3-O-[(3R)-3-hydroxyacyl]-alpha-D-glucosamine + a (3R)-hydroxyacyl-[ACP] = a UDP-2-N,3-O-bis[(3R)-3-hydroxyacyl]-alpha-D-glucosamine + holo-[ACP] + H(+) [RHEA:53836]
  Evidence for the pathway: by sequence model
